Regulated operon: ywtG
Organism: Bacillus subtilis 168
Source: DBTBS 4.1

Genes
Genes Synonyms Direction Genome position Function COG ID
ywtG
- 3692533..3693906 COG2814G

Operon evidence: Genome analysis; downstream genes are on the opposite strand
Reference: Presecan E, et al. (1997), Genbank Z92954

Promoters

Binding factor Regulation Location Absolute position Binding seq.(cis-element) Experimental evidence
SigB Promoter -49:+4 3693951..3694003 TAAAAAGGTTTAATGGCCGGAAAAAGAGGCTAAAAGATTTCTAAAAAAATCCC Price CW, et al. (2001): RACE-PCR DB

Terminator

Terminator sequence Absolute position Position from stop codon Free energy [kcal/mol] Downstream of
AAAAAGGGTGCGCGATCATGCGCACCCTTTTGATTGCTTACT
     >>>>>>>>      <<<<<<<<
3692507..3692528
5..26
-18.9
ywtG
